dTDP-4-amino-4,6-dideoxy-D-glucose (cpd02616) in ModelSEED biochemistry

formula C16H26N3O14P2, charge -1, mass 546.0; SMILES Cc1cn([C@H]2C[C@H](O)[C@@H](COP(=O)([O-])OP(=O)([O-])O[C@H]3O[C@H](C)[C@@H]([NH3+])[C@H](O)[C@H]3O)O2)c(=O)[nH]c1=O; InChIKey UIVJXHWSIFBBCY-LPGAPTBISA-M

Synonyms: dTDP-4-amino-4,6-dideoxy-alpha-D-glucopyranose; dTDP-4-amino-4,6-dideoxy-alpha-D-glucose; dTDP-Qui4N; dTDP-viosamine; thymidine 5'-[3-(4-azaniumyl-4,6-dideoxy-alpha-D-glucopyranosyl) diphosphate]

KEGG C04268; MetaCyc CPD-472; ChEBI 68501

Consumed in:
- 2-Oxoglutarate + dTDP-4-amino-4,6-dideoxy-D-glucose <=> L-Glutamate + dTDP-4-oxo-6-deoxy-D-glucose (rxn01999, EC 2.6.1.33)
- Acetyl-CoA + dTDP-4-amino-4,6-dideoxy-D-glucose <=> CoA + H+ + dTDP-4-acetamido-4,6-dideoxy-D-galactose (rxn09289)
- dTDP-4-amino-4,6-dideoxy-D-glucose <=> NH3 + dTDP-3-oxo-4,6-dideoxy-D-glucose (rxn14293, EC 4.3.1.-)
- S-Adenosyl-L-methionine + dTDP-4-amino-4,6-dideoxy-D-glucose + Donor-H2 <=> NH3 + L-Methionine + H+ + 5'-Deoxyadenosine + Acceptor + dTDP-3-oxo-3,4,6-trideoxy-alpha-D-glucopyranose (rxn23169, EC 4.3.1.-, 4.3.1.30)
- dTDP-4-amino-4,6-dideoxy-D-glucose => NH3 + dTDP-3-oxo-4,6-dideoxy-alpha-D-glucose (rxn39911)
- Acetyl-CoA + dTDP-4-amino-4,6-dideoxy-D-glucose <=> CoA + H+ + dTDP-4-acetamido-4,6-dideoxy-D-glucose (rxn40061, EC 2.3.1.209)
- dTDP-4-amino-4,6-dideoxy-D-glucose + FORMYL-THF-GLU-N <=> H+ + THF-GLU-N + dTDP-4-formamido-4,6-dideoxy-alpha-D-glucose (rxn44378)
- S-Adenosyl-L-methionine + H+ + dTDP-4-amino-4,6-dideoxy-D-glucose + Donor-H2 <=> NH3 + L-Methionine + 5'-Deoxyadenosine + dTDP-3-oxo-4,6-dideoxy-alpha-D-glucose + Sulfur-Acceptors (rxn51032)
- 10-Formyltetrahydrofolate + dTDP-4-amino-4,6-dideoxy-D-glucose <=> H+ + Tetrahydrofolate + dTDP-4-formamido-4,6-dideoxy-alpha-D-glucose (rxn53624)
- (S)-3-Hydroxybutyryl-CoA + dTDP-4-amino-4,6-dideoxy-D-glucose <=> CoA + H+ + dTDP-4-deoxy-4-[(S)-3-hydroxybutanoylamino]-alpha-D-quinovose (rxn59921)